MNXR174586: Mg2+-ATPase

Reaction: H(+) (MNXM1) [side 1] + 1-hexadecanoyl-2-(9Z,12Z,15Z-octadecatrienoyl)-sn-glycero-3-phospho-1D-myo-inositol (MNXM32507) [side 2] + ADP (MNXM40333) [side 1] + phosphate (MNXM9) [side 1] = 1-hexadecanoyl-2-(9Z,12Z,15Z-octadecatrienoyl)-sn-glycero-3-phospho-1D-myo-inositol (MNXM32507) [side 1] + ATP (MNXM3) [side 1] + H2O (WATER) [side 1]
Mass and charge balanced. Transport between compartments.
Compounds:
- H(+) (MNXM1; mnx:PROTON), H, charge 1, SMILES [H+]
- 1-hexadecanoyl-2-(9Z,12Z,15Z-octadecatrienoyl)-sn-glycero-3-phospho-1D-myo-inositol (MNXM32507; slm:000019723), C43H76O13P, charge -1, SMILES CC/C=C\C/C=C\C/C=C\CCCCCCCC(=O)O[C@H](COC(=O)CCCCCCCCCCCCCCC)COP(=O)([O-])O[C@@H]1[C@H](O)[C@H](O)[C@@H](O)[C@H](O)[C@H]1O
- ADP (MNXM40333; chebi:456216), C10H12N5O10P2, charge -3, SMILES NC1=NC=NC2=C1N=CN2[C@@H]1O[C@H](COP(=O)([O-])OP(=O)([O-])[O-])[C@@H](O)[C@H]1O
- phosphate (MNXM9; chebi:43474), HO4P, charge -2, SMILES [H]OP(=O)([O-])[O-]
- ATP (MNXM3; chebi:30616), C10H12N5O13P3, charge -4, SMILES NC1=NC=NC2=C1N=CN2[C@@H]1O[C@H](COP(=O)([O-])OP(=O)([O-])OP(=O)([O-])[O-])[C@@H](O)[C@H]1O
- H2O (WATER; mnx:WATER), H2O, charge 0, SMILES [H]O[H]
EC numbers: 3.6.3.1 (Transferred entry: 7.6.2.1)

The same reaction in each source database:
- ModelSEED rxn18259 (Mg2+-ATPase; 3.6.3.1-RXN.ce.metaexp.CPD-8322_CPD-8322; ATP phosphohydrolase (phospholipid-flipping); aminophospholipid-transporting ATPase; flippase; phospholipid-translocating ATPase): H2O [inside] + ATP [inside] + 1-16:0-2-18:3-phosphatidylinositol [inside] = ADP [inside] + Phosphate [inside] + H+ [inside] + 1-16:0-2-18:3-phosphatidylinositol [outside]
